CHST15 (carbohydrate (N-acetylgalactosamine 4-sulfate 6-O) sulfotransferase 15)
Signalling relations curated in SPIKE. Organism: Homo sapiens.

Interacts with: HCK [PMID 10749872]